SEPT9: innate immunity interactions
Curated in InnateDB. Organism: Homo sapiens.

- APP interacts with SEPT9 (physical association). protein array, PMID 21832049
- IKBKG interacts with SEPT9 (physical association). protein array, PMID 20098747
- SEPT9 interacts with HIF1A (physical association). anti bait coimmunoprecipitation, head and neck squamous cell carcinoma cell line, PMID 19934318; affinity chromatography technology, PMID 16424018
- SEPT9 interacts with Stat3 (physical association). pull down, epithelial cell, embryonic kidney cell line, PMID 24013128